membrane fusion protein, multidrug efflux system
KEGG ortholog K03543
Symbol: emrA

Functional classification:
* KEGG Orthology (KO) > Brite Hierarchies > Protein families: signaling and cellular processes > Transporters
* Transporters > Other transporters > Accessory factors involved in transport

Genes in model organisms:
* Escherichia coli K-12 MG1655: emrA
* Bacillus subtilis subsp. subtilis 168: yhbJ
* Pseudomonas aeruginosa PAO1: PA1237, PA2836, PA3136, PA5159

Cross-references:
* COG: COG1566
* TC: 8.A.1.1

References:
* Lomovskaya O and Lewis K. Emr, an Escherichia coli locus for multidrug resistance. Proc Natl Acad Sci U S A 89:8938-42 (1992) PMID:1409590
